Organism: Homo sapiens

Regulation collected from pathway and interaction resources:
- FOXP3 (Forkhead box protein P3) regulates transcription of [this gene product] [HTRIdb; PMID 20554955]

Intercellular roles and location: intracellular, receptor

Target: CDKL2
Identifier: Q92772
Protein name: Cyclin-dependent kinase-like 2